# GDNF
Organism: Homo sapiens
Protein name: Glial cell line-derived neurotrophic factor

Ligands in cell-cell communication lists:
1. RET (Proto-oncogene tyrosine-protein kinase receptor Ret): listed by HPMR (via LIANA); most lists have ligand and receptor the other way round